Reaction: adenosine 3',5'-bisphosphate + 2 H(+) + (R)-4'-phosphopantetheine = CoA + H2O
Mass and charge balanced.
Compounds:
- adenosine 3',5'-bisphosphate (MNXM1103458; chebi:58343), C10H11N5O10P2, charge -4, SMILES NC1=NC=NC2=C1N=CN2[C@@H]1O[C@H](COP(=O)([O-])[O-])[C@@H](OP(=O)([O-])[O-])[C@H]1O
- H(+) (MNXM1; mnx:PROTON), H, charge 1, SMILES [H+]
- (R)-4'-phosphopantetheine (MNXM373; chebi:61723), C11H21N2O7PS, charge -2, SMILES CC(C)(COP(=O)([O-])[O-])[C@@H](O)C(=O)NCCC(=O)NCCS
- CoA (MNXM727276; chebi:57287), C21H32N7O16P3S, charge -4, SMILES CC(C)(COP(=O)([O-])OP(=O)([O-])OC[C@H]1O[C@@H](N2C=NC3=C2N=CN=C3N)[C@H](O)[C@@H]1OP(=O)([O-])[O-])[C@@H](O)C(=O)NCCC(=O)NCCS
- H2O (WATER; mnx:WATER), H2O, charge 0, SMILES [H]O[H]

The same reaction in each source database:
- BiGG: 2 H+ + Pantetheine 4'-phosphate + Adenosine 3',5'-bisphosphate = Coenzyme A + H2O H2O
- KEGG: CoA + H2O <=> Pantetheine 4'-phosphate + Adenosine 3',5'-bisphosphate
- MetaCyc: coenzyme A + H2O => adenosine 3',5'-bisphosphate + 4'-phosphopantetheine + 2 H+
- Rhea: CoA + H2O = (R)-4'-phosphopantetheine + adenosine 3',5'-bisphosphate + 2 H(+)
- SABIO-RK: H2O + Coenzyme A = Adenosine 3',5'-bisphosphate + 4'-Phosphopantetheine
- ModelSEED: H2O + CoA = Adenosine 3-5-bisphosphate + 2 H+ + Phosphopantetheine

Names: Acyl Carrier Protein Synthase; Acyl carrier protein synthase mitochondrial; CoA hydrolase peroxisomal; CoA nucleotidohydrolase; acyl carrier protein synthase, mitochondrial; ACPSm; AcylCarrierProteinSynthase; CoA hydrolase; acyl carrier protein synthase; RXN-10811.c; CoA hydrolase (peroxisomal); COAHLp; NAD(+) diphosphatase; 8-oxo-dGTP diphosphatase; coenzyme A diphosphatase
EC numbers: 3; 3.6.1; 3.6.1.-; 3.6.1.22 (NAD(+) diphosphatase); 3.6.1.55 (8-oxo-dGTP diphosphatase); 3.6.1.77 (coenzyme A diphosphatase); 3.6.1.M6
Source identifiers: BiGG ACPS, BiGG ACPSm, BiGG COAHLp, KEGG R10747, MetaCyc RXN-10811, Rhea 64988, SABIO-RK 14538, ModelSEED rxn09532, ModelSEED rxn21132, ModelSEED rxn30361
MetaNetX MNXR190557
